MNXR163034: reaction in the MetaNetX namespace

Reaction: 41 Beta hydroxy dodecanoic acid + 15 Decanoic acid + 48 Dodecanoic acid + 17 Heptadecanoic acid + 16 Heptadecenoic acid + 281 Hexadecanoic acid + 192 Hexadecenoic acid + 8 Octadecanoic acid + 375 Octadecenoic acid + 3 Pentadecanoic acid + 3 Tetradecanoic acid + 1000 1,2-dihexadecanoyl-sn-glycerol = 1000 Triacylglycerol
Not balanced or not checked.
Compounds:
- Beta hydroxy dodecanoic acid (MNXM1092603; biggM:bhdodec)
- Decanoic acid (MNXM1092834; biggM:decacid)
- Dodecanoic acid (MNXM1092907; biggM:dodecacid)
- Heptadecanoic acid (MNXM1093151; biggM:hepadecacid)
- Heptadecenoic acid (MNXM1093154; biggM:hepedecacid)
- Hexadecanoic acid (MNXM1093159; biggM:hexadecacid)
- Hexadecenoic acid (MNXM1093163; biggM:hexedecacid)
- Octadecanoic acid (MNXM1093478; biggM:octadecacid)
- Octadecenoic acid (MNXM1093483; biggM:octedecacid)
- Pentadecanoic acid (MNXM1093931; biggM:pendecacid)
- Tetradecanoic acid (MNXM1094280; biggM:tetdecacid)
- 1,2-dihexadecanoyl-sn-glycerol (MNXM3132; chebi:82929), C35H68O5, charge 0, SMILES CCCCCCCCCCCCCCCC(=O)OC[C@H](CO)OC(=O)CCCCCCCCCCCCCCC
- Triacylglycerol (MNXM1094282; biggM:tg160)

The same reaction in each source database:
- BiGG TRILIP: 1,2-Diacyl-sn-glycerol (dihexadecanoyl, n-C16:0) + 0.015 Decanoic acid + 0.048 Dodecanoic acid + 0.003 Tetradecanoic acid + 0.003 Pentadecanoic acid + 0.281 Hexadecanoic acid + 0.192 Hexadecenoic acid + 0.017 Heptadecanoic acid + 0.016 Heptadecenoic acid + 0.008 Octadecanoic acid + 0.375 Octadecenoic acid + 0.041 Beta hydroxy dodecanoic acid = Triacylglycerol
